# lonA-ysxC

Organism: Bacillus subtilis 168
Source: DBTBS 4.1

Genes
Genes Synonyms Direction Genome position Function COG ID
lonA lon - 2880466..2882790 COG0466O
ysxC
- 2879882..2880469 COG0218R

Operon evidence: Genome analysis
Reference: Riethdorf S, et al. (1994)

Promoters

Binding factor Regulation Location Absolute position Binding seq.(cis-element) Experimental evidence
CtsR Negative ND ND ND Kruger E, et al. (1998): DB
SigA Promoter -44:+17 2882872..2882932 TCTTTTCCTTTTTCATATCAGAAAGAAAGGGTATACTACGAGGAGACTGTTTTATAGAAAA Riethdorf S, et al. (1994): PE
SigA Promoter -47:+17 2882800..2882863 TGCCGTTTATTGTACAAGGATGAAAAAGTTGTATTATAATGGTTCATACTAAAGTCACGGAGGT Riethdorf S, et al. (1994): PE

Terminator

Terminator sequence Absolute position Position from stop codon Free energy [kcal/mol] Downstream of
ATAAACCGGTAGAGGATCCTCTACCGGTTTTATTTATCGTAT
     >>>>>>>>>    <<<<<<<<<
2879867..2879888
-6..15
-16.7
ysxC
